OTX2 (orthodenticle homeobox 2)
Homo sapiens, CollecTRI

Content: signed transcription factor to target gene interactions collected from curated and text-mined resources

Activated targets (13):
- AURKA (aurora kinase A): TRRUST; PMID 21047732
- BEST1 (bestrophin 1): ExTRI, NTNU curated, SIGNOR, TRRUST; PMID 18849347, 20530484
- CCNG2 (cyclin G2): TRRUST; PMID 21047732
- CDC25C (cell division cycle 25C): TRRUST; PMID 21047732
- DCT (dopachrome tautomerase): ExTRI, GOA, TRRUST; PMID 12559959
- GNRH1 (gonadotropin releasing hormone 1): ExTRI, NTNU curated; PMID 19965921, 22761896
- GSC (goosecoid homeobox): ExTRI, GEREDB; PMID 10926781
- IGF1 (insulin like growth factor 1): TRRUST; PMID 21047732
- IL6 (interleukin 6): TRRUST; PMID 21047732
- MSX1 (msh homeobox 1): ExTRI, NTNU curated; PMID 17499211
- PAX6 (paired box 6): ExTRI, TRRUST; PMID 15110720, 22085933
- RBP3 (retinol binding protein 3): DoRothEA-A, HTRI, SIGNOR, TRRUST; PMID 10354480, 10372988, 18628516
- TYR (tyrosinase): ExTRI, TRRUST; PMID 12663655, 22259223

Repressed targets (2):
- TNC (tenascin C): ExTRI, NTNU curated; PMID 9174161
- SOX2 (SRY-box transcription factor 2): ExTRI, NTNU curated; PMID 23145006

Targets with no sign in the literature, counted as activated by default (29):
- ASMT (acetylserotonin O-methyltransferase): ExTRI; PMID 16563383
- CRX (cone-rod homeobox): GEREDB; PMID 17467693
- DKK1 (dickkopf Wnt signaling pathway inhibitor 1): ExTRI; PMID 19615442
- FGF8 (fibroblast growth factor 8): ExTRI, GEREDB; PMID 11124114, 15790971, 17060451, 19603509, 23145006
- GDF7 (growth differentiation factor 7): ExTRI; PMID 23364326
- GNRHR (gonadotropin releasing hormone receptor): ExTRI; PMID 22414758
- GRB10 (growth factor receptor bound protein 10): ExTRI; PMID 10354480, 10372988
- HESX1 (HESX homeobox 1): ExTRI, TRRUST; PMID 18628516, 18728160
- HHEX (hematopoietically expressed homeobox): ExTRI; PMID 21215263
- LDB1 (LIM domain binding 1): ExTRI; PMID 10926781
- LEFTY1 (left-right determination factor 1): ExTRI; PMID 19615442
- ME3 (malic enzyme 3): ExTRI; PMID 17968314
- MITF (melanocyte inducing transcription factor): GEREDB; PMID 20463321
- NCAM1 (neural cell adhesion molecule 1): ExTRI; PMID 10216227
- NEUROG2 (neurogenin 2): Pavlidis2021; PMID 25804738
- NPPA (natriuretic peptide A): ExTRI; PMID 15110720
- NRL (neural retina leucine zipper): ExTRI; PMID 21865162, 24382353
- OTX2 (orthodenticle homeobox 2): ExTRI; PMID 10926781, 23364326, 9053323
- POU1F1 (POU class 1 homeobox 1): TRRUST; PMID 18628516
- RGR (retinal G protein coupled receptor): ExTRI, NTNU curated; PMID 24634209
- RHD (Rh blood group D antigen): ExTRI; PMID 19401468, 23197730
- RLBP1 (retinaldehyde binding protein 1): ExTRI, NTNU curated; PMID 24634209
- RPE65 (retinoid isomerohydrolase RPE65): ExTRI, NTNU curated; PMID 24634209
- SHH (sonic hedgehog signaling molecule): ExTRI, GEREDB; PMID 11291866, 15105370
- SPMAP2 (sperm microtubule associated protein 2): ExTRI; PMID 21047732
- TYRP1 (tyrosinase related protein 1): ExTRI; PMID 12663655
- WNT1 (Wnt family member 1): ExTRI, GEREDB; PMID 11124114, 15790971
- WNT2 (Wnt family member 2): ExTRI; PMID 23364326
- WNT4 (Wnt family member 4): ExTRI; PMID 23364326
